Possible Homo sapiens genes, matched automatically to the figure's text: TFPI, VWF, ICAM1, VCAM1

Caption: Interactions between coagulation and inflammation during IAV infection. (a) Airway and alveolar epithelial cells are the primary targets of IAV infection. IAV can directly infect ECs and/or indirectly induce EC activation and vascular hyperpermeability through PAMPs, DAMPs and inflammatory cytokines. (b) The activation of ECs induces a pro-thrombotic state by down-regulating the anticoagulant components (TM, AT, TFPI and ADPase), the expression of TF and vWF and the exposure of collagen to blood. Thrombin, FXa and FVIIa, produced by the coagulation cascade, augment the inflammatory response by activating platelets, endothelial cells, monocytes, neutrophils, NKT and T cells through PARs. (c) Platelets are activated by exposure to thrombin, TF, collagen and vWF. Then, the coagulation cascades and thrombi formation are initiated. (d) The downregulation of tight junction protein on ECs and apoptosis of ECs induced by inflammatory cytokines lead to vascular hyperpermeability, which results in leakage of plasma and blood cells into the bronchoalveoli (hemorrhage). Decompensated thrombocytopenia is another reason for hemorrhage during an IAV infection. (e) Activated platelets act as pro-inflammatory cells by releasing inflammatory cytokines and promoting the activation, transmigration and cytokine release of neutrophils, T, B and NK cells, DC and monocytes. Activated platelets also modulate EC function to promote an inflammatory response. (f) The cytokine storm of overactivated neutrophils, monocytes and lymphocytes (NK cell, NKT cell and T cell), as well as the overproduction of inflammatory cytokines by these cells, contributes to the high morbidity and mortality during IAV infection. AT, antithrombin; DAMPs, damage-associated molecular patterns; DC, dendritic cell; EC, endothelial cell; IAV, influenza A virus; NK, natural killer; NKT, natural killer T cells; PAMPs, pathogen-associated molecular patterns; PAR, protease-activated receptor; TF, tissue factor; TFPI, tissue factor pathway inhibitor; TM, thrombomodulin; vWF, von Willebrand factor.
Paper: Aberrant coagulation causes a hyper-inflammatory response in severe influenza pneumonia. Yan Yang, et al. Cell Mol Immunol. 2016 Jul;13(4):432-442. PMC4947825, Figure 2
Pathway figure: Interactions between coagulation and inflammation during IAV infection
